# The Porous TiO2/Silver Antibacterial Layer (PTSA-L) Family (TC 1.D.317)

Transporter Classification Database family. Class 1: Channels/Pores; subclass 1.D: Non-Ribosomally Synthesized Channels.

The Porous TiO2/Silver Antibacterial Layer (PTSA-L) Family Necula et al. 2009 synthesized a porous TiO2-Ag composite coating and assessed its in vitro bactericidal activity against methicillin-resistant Staphylococcus aureus. The coating was produced by plasma electrolytic oxidation of Ti-6Al-7Nb medical alloy in a calcium acetate/calcium glycerophosphate electrolyte bearing Ag nanoparticles. Following oxidation, the surface of the titanium substrate was converted into the corresponding oxide (TiO2) bearing Ca and P species from the electrolyte. In addition, Ag was detected associated with particles present in the oxide layers. The coatings revealed a porous interconnected structure with pores up to 3 microm in size, a threefold increase in roughness and improved wettability relative to the non-oxidized specimens. The composite TiO2-Ag coating showed complete killing of methicillin-resistant S. aureus within 24h in all culture conditions, whereas a 1000-fold increase in bacterial numbers was recorded with the ground titanium specimens and the samples oxidized in the absence of Ag nanoparticles (Necula et al. 2009).